Sik2 (MGI:MGI:2445031)
Organism: Mus musculus
Type: Gene Ontology causal activity model

Annotated activities:
- Sik2 acts causally upstream of or within insulin receptor signaling pathway [PMID 12624099]
- Sik2 acts causally upstream of or within protein phosphorylation [PMID 12624099]
- Sik2 has protein serine/threonine kinase activity [PMID 12624099]
Other statements:
- Sik2 (located in nucleus) [PMID 12624099]